Pathway figure: Metabolic traits of KF-JG30-18 (A) and DA052 (B) as derived from the genetic potential of RH2 MAG 17b and RH1 MAG20
Paper: Unexpected Dominance of Elusive Acidobacteria in Early Industrial Soft Coal Slags. Carl-Eric Wegner, et al. Front Microbiol. 2017;8:1023. PMC5462947, F4
Candidate Homo sapiens genes, from OCR of the figure and alias matching: MAL, PVR, CIT, LIAS, HT, MAG

Caption: Metabolic traits of KF-JG30-18 (A) and DA052 (B) as derived from the genetic potential of RH2 MAG 17b and RH1 MAG20. Functional annotations are based on PROKKA (Seemann, 2014) and RAST (Aziz et al., ; Overbeek et al., ). Both annotation results were thoroughly validated against each other. Pathways were reconstructed by UBLAST (Edgar, ) searches of predicted coding genes against NCBI nr. Predicted genes were additionally classified against the KEGG reference database using KEGGMAPPER. Red crosses indicate missing genes in the respective pathways. Co/Zn/Cd (cobalt/zinc/cadmium), Czc efflux pumps; Mo, molybdate; Ni, nickel; BCAA, branched-chain amino acids; YadG/YadH, uncharacterized ABC transporter; MsbA + MdlB, multi-drug resistant ABC transporter; MacB + YddA, macrolide-binding ABC transporter; CusS/CusR, two-component system sensing extracellular copper; HydH/HydG, two-component system sensing extracellular metal ions; LiaS/LiaR, two-component system sensing cell envelope stress; BaeS/BaeR, two-component system involved in antibiotic sensing; TXSS, type X secretion system; CxI-IV, complex I to IV of the respiratory chain; G3P, glycerate 3-phosphate; PEP, phosphoenolpyruvate; Citr, citrulline; Orn, ornithine; PolyP, polyphosphate; Oxa, oxaloacetate; Mal, malate; Fum, fumarate; Suc, succinate; Suc-CoA, succinyl-CoA; 2 Oxo, 2-oxoglutarate; Iso, isocitrate; Cit, citrate; APS, adenosine phosphosulfate; PAPS, phosphoadenosine phosphosulfate; Cel, cellulose; CelB, cellubiose; Sta, starch; Xyl, xylan; F6P, fructose 6-Phosphate; GA3P, glyceroaldehyde 3-phosphate; G3P, glycerol-3-phosphate; RuMP, ribulose monophosphate pathway; Dyp, dye-decolorizing peroxidases.
